Ortholog: C2H2 transcription facotor
KEGG ortholog K21545
Symbol: MNL1, SEB1, SEBA, COM2

[Functional classification]
  KEGG Orthology (KO) > Brite Hierarchies > Protein families: genetic information processing > Transcription factors
  Transcription factors > Eukaryotic type > Zinc finger > Cys2His2 others

[Genes in model organisms]
  Saccharomyces cerevisiae (budding yeast): COM2

[Cross-references]
  COG: COG5048

[References]
  Ramsdale M et al. MNL1 regulates weak acid-induced stress responses of the fungal pathogen Candida albicans. Mol Biol Cell 19:4393-403 (2008) doi:10.1091/mbc.E07-09-0946
  Dinamarco TM et al. Molecular characterization of the putative transcription factor SebA involved in virulence in Aspergillus fumigatus. Eukaryot Cell 11:518-31 (2012) doi:10.1128/EC.00016-12
